RHEA:52140: DNA-3'-diphospho-5'-guanosine diphosphatase

Enzyme classification: EC 3.6.1.72, DNA-3'-diphospho-5'-guanosine diphosphatase
Equation: a 3'-end 2'-deoxyribonucleotide-3'-diphospho-5'-guanosine-DNA + H2O = a 3'-end 2'-deoxyribonucleotide 3'-phosphate-DNA + GMP + 2 H(+)
Left side:
- a 3'-end 2'-deoxyribonucleotide-3'-diphospho-5'-guanosine-DNA: GENERIC:13186; reactive part 3'-end 2'-deoxyribonucleotide-3'-diphospho-5'-guanosine residue (CHEBI:136419)
- H2O [water]: CHEBI:15377; formula H2O, charge 0; SMILES O
Right side:
- a 3'-end 2'-deoxyribonucleotide 3'-phosphate-DNA: GENERIC:13187; reactive part 3'-end 2'-deoxyribonucleotide 3'-phosphate residue (CHEBI:136420)
- GMP [guanosine 5'-monophosphate(2−)]: CHEBI:58115; formula C10H12N5O8P, charge -2; SMILES Nc1nc2c(ncn2[C@@H]2O[C@H](COP(=O)([O-])[O-])[C@@H](O)[C@H]2O)c(=O)[nH]1
- 2 x H(+) [hydron]: CHEBI:15378; formula H, charge 1; SMILES [H+]
Reaction SMILES (left to right): *[C@H]1C[C@H](OP(=O)([O-])OP(=O)([O-])OC[C@H]2O[C@@H](N3/C=N\C4=C3N=C(N)NC4=O)[C@H](O)[C@@H]2O)[C@@H](COP(*)(=O)[O-])O1.[H]O[H]>>*[C@H]1C[C@H](OP(=O)([O-])[O-])[C@@H](COP(*)(=O)[O-])O1.NC1=NC2=C(N=CN2[C@@H]2O[C@H](COP(=O)([O-])[O-])[C@@H](O)[C@H]2O)C(=O)N1.[H+].[H+]
Status: approved, chemically balanced.
Gene Ontology function: GO:0120108 DNA-3'-diphospho-5'-guanosine diphosphatase activity
Cross-references: MetaCyc RXN-17912

Enzymes curated in Swiss-Prot (15 proteins, 15 organisms):
- Schizosaccharomyces pombe (strain 972 / ATCC 24843) (Fission yeast): hnt3, Aprataxin-like protein (O74859; experimental; PMID:26007660)
- Bos taurus (Bovine): APTX, Aprataxin (Q7YRZ2; by similarity)
- Canis lupus familiaris (Dog) (Canis familiaris): APTX, Aprataxin (P61797; by similarity)
- Ciona intestinalis (Transparent sea squirt) (Ascidia intestinalis): APTX, Aprataxin (P61802; by similarity)
- Danio rerio (Zebrafish) (Brachydanio rerio): aptx, Aprataxin (P61799; by similarity)
- Gallus gallus (Chicken): APTX, Aprataxin (P61798; by similarity)
- Homo sapiens (Human): APTX, Aprataxin (Q7Z2E3; by similarity)
- Macaca fascicularis (Crab-eating macaque) (Cynomolgus monkey): APTX, Aprataxin (Q9BGQ0; by similarity)
- Mus musculus (Mouse): Aptx, Aprataxin (Q7TQC5; by similarity)
- Rattus norvegicus (Rat): Aptx, Aprataxin (Q8K4H4; by similarity)
- Saccharomyces cerevisiae (strain ATCC 204508 / S288c) (Baker's yeast): HNT3, Aprataxin-like protein (Q08702; by similarity)
- Sus scrofa (Pig): APTX, Aprataxin (Q7YRZ1; by similarity)
- Takifugu rubripes (Japanese pufferfish) (Fugu rubripes): aptx, Aprataxin (P61800; by similarity)
- Xenopus laevis (African clawed frog): aptx, Aprataxin (Q7T287; by similarity)
- Xenopus tropicalis (Western clawed frog) (Silurana tropicalis): aptx, Aprataxin (P61801; by similarity)

Literature: PMID:25049385, PMID:26007660
